Pathway: UMP biosynthesis via de novo pathway
Organism: Bacillus thuringiensis subsp. konkukian (strain 97-27)

Class: Pyrimidine metabolism

Sub-pathway: (S)-dihydroorotate from bicarbonate
Step 1 of 3: Carbamoyl phosphate synthase small chain, gene carA (BT9727_3629), UniProt Q6HES7, EC 6.3.5.5
  hydrogencarbonate + L-glutamine + 2 ATP + H2O = carbamoyl phosphate + L-glutamate + 2 ADP + phosphate + 2 H(+) [RHEA:18633]
  L-glutamine + H2O = L-glutamate + NH4(+) [RHEA:15889]
  Evidence for the pathway: by sequence model
Step 1 of 3: Carbamoyl phosphate synthase large chain, gene carB (BT9727_3628), UniProt Q6HES8, EC 6.3.4.16, 6.3.5.5
  hydrogencarbonate + L-glutamine + 2 ATP + H2O = carbamoyl phosphate + L-glutamate + 2 ADP + phosphate + 2 H(+) [RHEA:18633]
  hydrogencarbonate + NH4(+) + 2 ATP = carbamoyl phosphate + 2 ADP + phosphate + 2 H(+) [RHEA:18029]
  Cofactors: Mg(2+), Mn(2+)
  Evidence for the pathway: by sequence model
Step 2 of 3: Aspartate carbamoyltransferase catalytic subunit, gene pyrB (BT9727_3631), UniProt Q6HES5, EC 2.1.3.2
  carbamoyl phosphate + L-aspartate = N-carbamoyl-L-aspartate + phosphate + H(+) [RHEA:20013]
  Function: Catalyzes the condensation of carbamoyl phosphate and aspartate to form carbamoyl aspartate and inorganic phosphate, the committed step in the de novo pyrimidine nucleotide biosynthesis pathway.
  Evidence for the pathway: by sequence model
Step 3 of 3: Dihydroorotase, gene pyrC (BT9727_3630), UniProt Q6HES6, EC 3.5.2.3
  (S)-dihydroorotate + H2O = N-carbamoyl-L-aspartate + H(+) [RHEA:24296]
  Cofactors: Zn(2+)
  Function: Catalyzes the reversible cyclization of carbamoyl aspartate to dihydroorotate.
  Evidence for the pathway: by sequence model

Sub-pathway: orotate from (S)-dihydroorotate (NAD(+) route)
Step 1 of 1: Dihydroorotate dehydrogenase B (NAD(+)), catalytic subunit, gene pyrD (BT9727_3626), UniProt Q6HET0, EC 1.3.1.14
  (S)-dihydroorotate + NAD(+) = orotate + NADH + H(+) [RHEA:13513]
  Cofactors: FMN
  Location: Cytoplasm
Step 1 of 1: Dihydroorotate dehydrogenase B (NAD(+)), electron transfer subunit, gene pyrK (BT9727_3627), UniProt Q6HES9
  Cofactors: [2Fe-2S] cluster, FAD
  Function: Responsible for channeling the electrons from the oxidation of dihydroorotate from the FMN redox center in the PyrD type B subunit to the ultimate electron acceptor NAD(+).
  Evidence for the pathway: by sequence model

Sub-pathway: UMP from orotate
Step 1 of 2: Orotate phosphoribosyltransferase, gene pyrE (BT9727_3624), UniProt Q6HET2, EC 2.4.2.10
  orotidine 5'-phosphate + diphosphate = orotate + 5-phospho-alpha-D-ribose 1-diphosphate [RHEA:10380]
  Cofactors: Mg(2+)
  Function: Catalyzes the transfer of a ribosyl phosphate group from 5-phosphoribose 1-diphosphate to orotate, leading to the formation of orotidine monophosphate (OMP).
  Evidence for the pathway: by sequence model
Step 2 of 2: Orotidine 5'-phosphate decarboxylase, gene pyrF (BT9727_3625), UniProt Q6HET1, EC 4.1.1.23
  orotidine 5'-phosphate + H(+) = UMP + CO2 [RHEA:11596]
  Evidence for the pathway: by sequence model
